UH 232
Homo sapiens, Comparative Toxicogenomics Database, MeSH C045971

Interactions in context:
- UH 232 binds to and results in decreased activity of DRD2 protein (PMID 10728880)
- UH 232 binds to and results in decreased activity of DRD3 protein (PMID 10728880)
